A KEGG ortholog group

Functional classification
* KEGG Orthology (KO) > Brite Hierarchies > Protein families: genetic information processing > Membrane trafficking
* Membrane trafficking > Others > NADPH oxidases (Nox) and associated proteins > Nox associated proteins

The ortholog described above: NADPH oxidase activator 1
KEGG ortholog K21432
Symbol: NOXA1

Genes in model organisms
* Homo sapiens (human): NOXA1
* Mus musculus (house mouse): Noxa1
* Rattus norvegicus (rat): Noxa1

Cross-references
* GO: 0016176

References
* Geiszt M et al. Proteins homologous to p47phox and p67phox support superoxide production by NAD(P)H oxidase 1 in colon epithelial cells. J Biol Chem 278:20006-12 (2003) doi:10.1074/jbc.M301289200
